met (ZFIN:ZDB-GENE-041014-1)
Organism: Danio rerio
Type: Gene Ontology causal activity model

Annotated activities:
- met acts causally upstream of or within cerebellar granule cell differentiation [PMID 19732764]
- met acts causally upstream of or within spinal cord motor neuron differentiation [PMID 18664287]
- met acts causally upstream of or within cerebellum development [PMID 19732764]
- met acts causally upstream of or within neuron migration [PMID 19732764]
- met acts causally upstream of or within exocrine pancreas development [PMID 23935514]
- met acts causally upstream of or within pectoral fin development [PMID 23935514]
- met acts causally upstream of or within cerebellum morphogenesis [PMID 19732764]
- met acts causally upstream of or within central nervous system neuron differentiation [PMID 19732764]
- met acts causally upstream of or within liver development [PMID 19035351]
- met acts causally upstream of or within cell migration [PMID 23935514]